Category: killer cell lectin like receptor immune cell
Organism: Homo sapiens
Source: HPMR, functional category of intercellular communication
Parent category: receptor

Members (7):
- KLRC1, KLRC2, KLRC3, KLRC4, KLRD1, KLRG1, KLRK1